RHEA:49412: alpha-1,2-colitosyltransferase

Enzyme classification: EC 2.4.1.341, alpha-1,2-colitosyltransferase
Equation: GDP-beta-L-colitose + beta-D-galactosyl-(1->3)-N-acetyl-D-glucosamine = alpha-L-colitosyl-(1->2)-beta-D-galactosyl-(1->3)-N-acetyl-D-glucosamine + GDP + H(+)
Left side:
- GDP-beta-L-colitose [GDP-β-L-colitose(2−)]: CHEBI:73932; formula C16H23N5O14P2, charge -2; SMILES C[C@@H]1O[C@H](OP(=O)([O-])OP(=O)([O-])OC[C@H]2O[C@@H](n3cnc4c(=O)[nH]c(N)nc43)[C@H](O)[C@@H]2O)[C@@H](O)C[C@@H]1O
- beta-D-galactosyl-(1->3)-N-acetyl-D-glucosamine [β-D-Galp-(1→3)-D-GlcpNAc]: CHEBI:27707; formula C14H25NO11, charge 0; SMILES CC(=O)N[C@H]1C(O)O[C@H](CO)[C@@H](O)[C@@H]1O[C@@H]1O[C@H](CO)[C@H](O)[C@H](O)[C@H]1O
Right side:
- alpha-L-colitosyl-(1->2)-beta-D-galactosyl-(1->3)-N-acetyl-D-glucosamine [α-L-colitosyl-(1→2)-β-D-galactosyl-(1→3)-N-acetyl-D-glucosamine]: CHEBI:111509; formula C20H35NO14, charge 0; SMILES CC(=O)N[C@H]1C(O)O[C@H](CO)[C@@H](O)[C@@H]1O[C@@H]1O[C@H](CO)[C@H](O)[C@H](O)[C@H]1O[C@@H]1O[C@@H](C)[C@@H](O)C[C@@H]1O
- GDP [GDP(3−)]: CHEBI:58189; formula C10H12N5O11P2, charge -3; SMILES Nc1nc2c(ncn2[C@@H]2O[C@H](COP(=O)([O-])OP(=O)([O-])[O-])[C@@H](O)[C@H]2O)c(=O)[nH]1
- H(+) [hydron]: CHEBI:15378; formula H, charge 1; SMILES [H+]
Reaction SMILES (left to right): C[C@@H]1O[C@H](OP(=O)([O-])OP(=O)([O-])OC[C@H]2O[C@@H](N3/C=N\C4=C3N=C(N)NC4=O)[C@H](O)[C@@H]2O)[C@@H](O)C[C@@H]1O.CC(=O)N[C@H]1C(O)O[C@H](CO)[C@@H](O)[C@@H]1O[C@@H]1O[C@H](CO)[C@H](O)[C@H](O)[C@H]1O>>CC(=O)N[C@H]1C(O)O[C@H](CO)[C@@H](O)[C@@H]1O[C@@H]1O[C@H](CO)[C@H](O)[C@H](O)[C@H]1O[C@@H]1O[C@@H](C)[C@@H](O)C[C@@H]1O.NC1=NC2=C(N=CN2[C@@H]2O[C@H](COP(=O)([O-])OP(=O)([O-])[O-])[C@@H](O)[C@H]2O)C(=O)N1.[H+]
Status: approved, chemically balanced.

Enzymes curated in Swiss-Prot (1 proteins, 1 organisms):
- Escherichia coli: wbgN, Alpha-1,2-colitosyltransferase (Q8VQ46; physiological direction left-to-right; experimental; PMID:26703456)

Literature: PMID:26703456
